TRIM63: innate immunity interactions
Curated in InnateDB. Organism: Homo sapiens.

APP physically associates with TRIM63 (physical association). protein array, PMID 21832049